Relations of Homo sapiens ALG12 in Recon X, through Pathway Commons
These relations were computed from reaction records, so a cited paper may support only one of the underlying steps.

ALG12 catalyses a step that follows the step catalysed by CTH [PMID 8549746, 9451026, 10025667].
ALG12 controls consumption of GDP-alpha-D-mannose(2-); dolichyl phosphate(2-).
ALG12 controls production of dolichyl D-mannosyl phosphate.